(R)-2-hydroxyhexadecanoate (cpd34350) in ModelSEED biochemistry

formula C16H31O3, charge -1, mass 271.419; SMILES CCCCCCCCCCCCCC[C@@H](O)C(=O)[O-]; InChIKey JGHSBPIZNUXPLA-OAHLLOKOSA-M

Synonyms: (2R)-2-hydroxyhexadecanoate; (R)-2-hydroxyhexadecanoic acid; (R)-2-hydroxypalmitate; (R)-2-hydroxypalmitic acid

MetaCyc CPD-14716; ChEBI 75927

Formed in:
- O2 + 2 H+ + Palmitate + 2 Fe(II)-[cytochrome b5] <=> H2O + (R)-2-hydroxyhexadecanoate + 2 Fe(III)-[cytochrome b5] (rxn50830)
- H2O + NAD + 2-hydroxyhexadecanal => NADH + 2 H+ + (R)-2-hydroxyhexadecanoate (rxn60272)
Consumed in:
- O2 + (R)-2-hydroxyhexadecanoate => H2O + CO2 + Pentadecylic acid (rxn55252)